cumene hydroperoxide
Gallus gallus, Comparative Toxicogenomics Database, MeSH C007164

Interactions in context:
- HPGDS protein results in increased metabolism of cumene hydroperoxide (PMID 9657971)
